Various genes, metabolic substrates, and environmental factors influence the regulation of muscle fiber differentiation by PGC-1A
PGC-1α: key regulator of mitochondrial biogenesis and cellular differentiation in metabolic and regenerative tissues. Lijuan Cao, et al. Cell Biosci. 2026;16(NA). PMC12853593, F3

Various genes, metabolic substrates, and environmental factors influence the regulation of muscle fiber differentiation by PGC-1α. A range of genes, metabolic substrates, and other factors regulate PGC-1α expression, which in turn contributes to myoblast differentiation. PGC-1α promotes mitochondrial function, lipid metabolism, and energy balance, all of which are essential for the development of muscle cells with efficient energy use and endurance. This pathway highlights the importance of coordinated gene expression, nutrient availability, and specific activators in promoting muscle growth and energy metabolism

Text mining of the figure suggests these Homo sapiens genes: PAX7, VGLL3, FTO, UCP3, IGF2
